Source: MetaCyc pathway diagram

Processes:
1. isovaleryl-CoA + 3 H+ + 3 malonyl-CoA => 4 coenzyme A + phlorisovalerophenone + 3 CO2
   catalysed by: 2-acylphloroglucinol synthase; BUS [cytoplasm]
2. phlorisovalerophenone + DMAPP => diphosphate + H+ + 4-prenylphlorisovalerophenone
   catalysed by: 2-acylphloroglucinol 4-prenyltransferase [plastid membrane]; 2-acylphloroglucinol 4-prenyltransferase (needs or is activated by Fe2+)
3. 4-prenylphlorisovalerophenone + DMAPP => deoxyhumulone + diphosphate
   catalysed by: 2-acyl-4-prenylphloroglucinol 6-prenyltransferase
4. deoxyhumulone + H+ + DMAPP + geranyl diphosphate => 2 diphosphate + adhyperforin
5. 3 malonyl-CoA + isobutanoyl-CoA + 3 H+ => 3 CO2 + 4 coenzyme A + phlorisobutanophenone
   catalysed by: 2-acylphloroglucinol synthase; BUS [cytoplasm]
6. DMAPP + phlorisobutanophenone => diphosphate + 4-prenylphlorisobutyrophenone + H+
   catalysed by: 2-acylphloroglucinol 4-prenyltransferase (needs or is activated by Fe2+); 2-acylphloroglucinol 4-prenyltransferase [plastid membrane]
7. 4-prenylphlorisobutyrophenone + DMAPP => diphosphate + deoxycohumulone
   catalysed by: 2-acyl-4-prenylphloroglucinol 6-prenyltransferase
8. H+ + DMAPP + deoxycohumulone + geranyl diphosphate => 2 diphosphate + hyperforin

This is the pathway hyperforin and adhyperforin biosynthesis

Identifier: PWY-5808
